Curated chemical-gene interactions, Comparative Toxicogenomics Database (part 26 of 110)
Organism: Homo sapiens

- [NOG protein co-treated with entinostat co-treated with the compound co-treated with 4-(5-benzo(1,3)dioxol-5-yl-4-pyridin-2-yl-1H-imidazol-2-yl)benzamide] results in increased expression of DPP4 mRNA (PMID 27188386)
- [NOG protein co-treated with belinostat co-treated with the compound co-treated with 4-(5-benzo(1,3)dioxol-5-yl-4-pyridin-2-yl-1H-imidazol-2-yl)benzamide] results in increased expression of DPPA2 mRNA (PMID 27188386)
- [NOG protein co-treated with entinostat co-treated with the compound co-treated with 4-(5-benzo(1,3)dioxol-5-yl-4-pyridin-2-yl-1H-imidazol-2-yl)benzamide] results in increased expression of DPPA2 mRNA (PMID 27188386)
- [NOG protein co-treated with Phenylmercuric Acetate co-treated with the compound co-treated with 4-(5-benzo(1,3)dioxol-5-yl-4-pyridin-2-yl-1H-imidazol-2-yl)benzamide] results in decreased expression of DPPA4 mRNA (PMID 27188386)
- [NOG protein co-treated with Valproic Acid co-treated with the compound co-treated with 4-(5-benzo(1,3)dioxol-5-yl-4-pyridin-2-yl-1H-imidazol-2-yl)benzamide] results in decreased expression of DPPA4 mRNA (PMID 27188386)
- [NOG protein co-treated with belinostat co-treated with the compound co-treated with 4-(5-benzo(1,3)dioxol-5-yl-4-pyridin-2-yl-1H-imidazol-2-yl)benzamide] results in increased expression of DPPA5 mRNA (PMID 27188386)
- [NOG protein co-treated with entinostat co-treated with the compound co-treated with 4-(5-benzo(1,3)dioxol-5-yl-4-pyridin-2-yl-1H-imidazol-2-yl)benzamide] results in increased expression of DPPA5 mRNA (PMID 27188386)
- [NOG protein co-treated with Panobinostat co-treated with the compound co-treated with 4-(5-benzo(1,3)dioxol-5-yl-4-pyridin-2-yl-1H-imidazol-2-yl)benzamide] results in increased expression of DPPA5 mRNA (PMID 27188386)
- [NOG protein co-treated with trichostatin A co-treated with the compound co-treated with 4-(5-benzo(1,3)dioxol-5-yl-4-pyridin-2-yl-1H-imidazol-2-yl)benzamide] results in increased expression of DPPA5 mRNA (PMID 27188386)
- [NOG protein co-treated with trichostatin A co-treated with the compound co-treated with 4-(5-benzo(1,3)dioxol-5-yl-4-pyridin-2-yl-1H-imidazol-2-yl)benzamide] results in increased expression of DPY19L1 mRNA (PMID 27188386)
- [NOG protein co-treated with Valproic Acid co-treated with the compound co-treated with 4-(5-benzo(1,3)dioxol-5-yl-4-pyridin-2-yl-1H-imidazol-2-yl)benzamide] results in decreased expression of DPY19L1 mRNA (PMID 27188386)
- [NOG protein co-treated with Vorinostat co-treated with the compound co-treated with 4-(5-benzo(1,3)dioxol-5-yl-4-pyridin-2-yl-1H-imidazol-2-yl)benzamide] results in increased expression of DPY19L1 mRNA (PMID 27188386)
- [NOG protein co-treated with Valproic Acid co-treated with the compound co-treated with 4-(5-benzo(1,3)dioxol-5-yl-4-pyridin-2-yl-1H-imidazol-2-yl)benzamide] results in decreased expression of DPY19L1P1 mRNA (PMID 27188386)
- [NOG protein co-treated with Valproic Acid co-treated with the compound co-treated with 4-(5-benzo(1,3)dioxol-5-yl-4-pyridin-2-yl-1H-imidazol-2-yl)benzamide] results in increased expression of DPY19L2 mRNA (PMID 27188386)
- [NOG protein co-treated with Panobinostat co-treated with the compound co-treated with 4-(5-benzo(1,3)dioxol-5-yl-4-pyridin-2-yl-1H-imidazol-2-yl)benzamide] results in decreased expression of DPY19L2P2 mRNA (PMID 27188386)
- [NOG protein co-treated with Phenylmercuric Acetate co-treated with the compound co-treated with 4-(5-benzo(1,3)dioxol-5-yl-4-pyridin-2-yl-1H-imidazol-2-yl)benzamide] results in decreased expression of DPY19L2P2 mRNA (PMID 27188386)
- [NOG protein co-treated with trichostatin A co-treated with the compound co-treated with 4-(5-benzo(1,3)dioxol-5-yl-4-pyridin-2-yl-1H-imidazol-2-yl)benzamide] results in decreased expression of DPY19L2P2 mRNA (PMID 27188386)
- [NOG protein co-treated with Valproic Acid co-treated with the compound co-treated with 4-(5-benzo(1,3)dioxol-5-yl-4-pyridin-2-yl-1H-imidazol-2-yl)benzamide] results in decreased expression of DPY19L3 mRNA (PMID 27188386)
- [NOG protein co-treated with Valproic Acid co-treated with the compound co-treated with 4-(5-benzo(1,3)dioxol-5-yl-4-pyridin-2-yl-1H-imidazol-2-yl)benzamide] results in decreased expression of DPY19L4 mRNA (PMID 27188386)
- [NOG protein co-treated with Phenylmercuric Acetate co-treated with the compound co-treated with 4-(5-benzo(1,3)dioxol-5-yl-4-pyridin-2-yl-1H-imidazol-2-yl)benzamide] results in increased expression of DPYD mRNA (PMID 27188386)
- [NOG protein co-treated with trichostatin A co-treated with the compound co-treated with 4-(5-benzo(1,3)dioxol-5-yl-4-pyridin-2-yl-1H-imidazol-2-yl)benzamide] results in increased expression of DPYD mRNA (PMID 27188386)
- [NOG protein co-treated with Valproic Acid co-treated with the compound co-treated with 4-(5-benzo(1,3)dioxol-5-yl-4-pyridin-2-yl-1H-imidazol-2-yl)benzamide] results in increased expression of DPYD mRNA (PMID 27188386)
- [NOG protein co-treated with trichostatin A co-treated with the compound co-treated with 4-(5-benzo(1,3)dioxol-5-yl-4-pyridin-2-yl-1H-imidazol-2-yl)benzamide] results in decreased expression of DPYSL2 mRNA (PMID 27188386)
- [NOG protein co-treated with Phenylmercuric Acetate co-treated with the compound co-treated with 4-(5-benzo(1,3)dioxol-5-yl-4-pyridin-2-yl-1H-imidazol-2-yl)benzamide] results in decreased expression of DPYSL3 mRNA (PMID 27188386)
- [NOG protein co-treated with Valproic Acid co-treated with the compound co-treated with 4-(5-benzo(1,3)dioxol-5-yl-4-pyridin-2-yl-1H-imidazol-2-yl)benzamide] results in decreased expression of DPYSL3 mRNA (PMID 27188386)
- [NOG protein co-treated with methylmercuric chloride co-treated with the compound co-treated with 4-(5-benzo(1,3)dioxol-5-yl-4-pyridin-2-yl-1H-imidazol-2-yl)benzamide] results in increased expression of DPYSL4 mRNA (PMID 27188386)
- [NOG protein co-treated with Phenylmercuric Acetate co-treated with the compound co-treated with 4-(5-benzo(1,3)dioxol-5-yl-4-pyridin-2-yl-1H-imidazol-2-yl)benzamide] results in decreased expression of DPYSL5 mRNA (PMID 27188386)
- [NOG protein co-treated with trichostatin A co-treated with the compound co-treated with 4-(5-benzo(1,3)dioxol-5-yl-4-pyridin-2-yl-1H-imidazol-2-yl)benzamide] results in decreased expression of DPYSL5 mRNA (PMID 27188386)
- [NOG protein co-treated with mercuric bromide co-treated with the compound co-treated with 4-(5-benzo(1,3)dioxol-5-yl-4-pyridin-2-yl-1H-imidazol-2-yl)benzamide] results in increased expression of DQX1 mRNA (PMID 27188386)
- [NOG protein co-treated with Vorinostat co-treated with the compound co-treated with 4-(5-benzo(1,3)dioxol-5-yl-4-pyridin-2-yl-1H-imidazol-2-yl)benzamide] results in increased expression of DRAIC mRNA (PMID 27188386)
- [NOG protein co-treated with entinostat co-treated with the compound co-treated with 4-(5-benzo(1,3)dioxol-5-yl-4-pyridin-2-yl-1H-imidazol-2-yl)benzamide] results in increased expression of DRAM1 mRNA (PMID 27188386)
- [NOG protein co-treated with Phenylmercuric Acetate co-treated with the compound co-treated with 4-(5-benzo(1,3)dioxol-5-yl-4-pyridin-2-yl-1H-imidazol-2-yl)benzamide] results in increased expression of DRAM1 mRNA (PMID 27188386)
- [NOG protein co-treated with Valproic Acid co-treated with the compound co-treated with 4-(5-benzo(1,3)dioxol-5-yl-4-pyridin-2-yl-1H-imidazol-2-yl)benzamide] results in increased expression of DRAM1 mRNA (PMID 27188386)
- [NOG protein co-treated with Valproic Acid co-treated with the compound co-treated with 4-(5-benzo(1,3)dioxol-5-yl-4-pyridin-2-yl-1H-imidazol-2-yl)benzamide] results in decreased expression of DRAM2 mRNA (PMID 27188386)
- [NOG protein co-treated with methylmercuric chloride co-treated with the compound co-treated with 4-(5-benzo(1,3)dioxol-5-yl-4-pyridin-2-yl-1H-imidazol-2-yl)benzamide] results in increased expression of DRAXIN mRNA (PMID 27188386)
- [NOG protein co-treated with Phenylmercuric Acetate co-treated with the compound co-treated with 4-(5-benzo(1,3)dioxol-5-yl-4-pyridin-2-yl-1H-imidazol-2-yl)benzamide] results in decreased expression of DRAXIN mRNA (PMID 27188386)
- [NOG protein co-treated with Valproic Acid co-treated with the compound co-treated with 4-(5-benzo(1,3)dioxol-5-yl-4-pyridin-2-yl-1H-imidazol-2-yl)benzamide] results in increased expression of DRAXIN mRNA (PMID 27188386)
- [NOG protein co-treated with entinostat co-treated with the compound co-treated with 4-(5-benzo(1,3)dioxol-5-yl-4-pyridin-2-yl-1H-imidazol-2-yl)benzamide] results in increased expression of DRC11 mRNA (PMID 27188386)
- [NOG protein co-treated with Panobinostat co-treated with the compound co-treated with 4-(5-benzo(1,3)dioxol-5-yl-4-pyridin-2-yl-1H-imidazol-2-yl)benzamide] results in increased expression of DRC11 mRNA (PMID 27188386)
- [NOG protein co-treated with Valproic Acid co-treated with the compound co-treated with 4-(5-benzo(1,3)dioxol-5-yl-4-pyridin-2-yl-1H-imidazol-2-yl)benzamide] results in increased expression of DRC11 mRNA (PMID 27188386)
- [NOG protein co-treated with Valproic Acid co-treated with the compound co-treated with 4-(5-benzo(1,3)dioxol-5-yl-4-pyridin-2-yl-1H-imidazol-2-yl)benzamide] results in decreased expression of DRC8 mRNA (PMID 27188386)
- [NOG protein co-treated with Valproic Acid co-treated with the compound co-treated with 4-(5-benzo(1,3)dioxol-5-yl-4-pyridin-2-yl-1H-imidazol-2-yl)benzamide] results in decreased expression of DRC9 mRNA (PMID 27188386)
- [NOG protein co-treated with Vorinostat co-treated with the compound co-treated with 4-(5-benzo(1,3)dioxol-5-yl-4-pyridin-2-yl-1H-imidazol-2-yl)benzamide] results in decreased expression of DRD2 mRNA (PMID 27188386)
- [NOG protein co-treated with mercuric bromide co-treated with the compound co-treated with 4-(5-benzo(1,3)dioxol-5-yl-4-pyridin-2-yl-1H-imidazol-2-yl)benzamide] results in decreased expression of DRD4 mRNA (PMID 27188386)
- [NOG protein co-treated with Phenylmercuric Acetate co-treated with the compound co-treated with 4-(5-benzo(1,3)dioxol-5-yl-4-pyridin-2-yl-1H-imidazol-2-yl)benzamide] results in decreased expression of DRD4 mRNA (PMID 27188386)
- [NOG protein co-treated with trichostatin A co-treated with the compound co-treated with 4-(5-benzo(1,3)dioxol-5-yl-4-pyridin-2-yl-1H-imidazol-2-yl)benzamide] results in decreased expression of DRD4 mRNA (PMID 27188386)
- [NOG protein co-treated with Valproic Acid co-treated with the compound co-treated with 4-(5-benzo(1,3)dioxol-5-yl-4-pyridin-2-yl-1H-imidazol-2-yl)benzamide] results in decreased expression of DRD4 mRNA (PMID 27188386)
- [NOG protein co-treated with Panobinostat co-treated with the compound co-treated with 4-(5-benzo(1,3)dioxol-5-yl-4-pyridin-2-yl-1H-imidazol-2-yl)benzamide] results in increased expression of DSC2 mRNA (PMID 27188386)
- [NOG protein co-treated with Phenylmercuric Acetate co-treated with the compound co-treated with 4-(5-benzo(1,3)dioxol-5-yl-4-pyridin-2-yl-1H-imidazol-2-yl)benzamide] results in increased expression of DSC2 mRNA (PMID 27188386)
- [NOG protein co-treated with trichostatin A co-treated with the compound co-treated with 4-(5-benzo(1,3)dioxol-5-yl-4-pyridin-2-yl-1H-imidazol-2-yl)benzamide] results in increased expression of DSC2 mRNA (PMID 27188386)
- [NOG protein co-treated with Valproic Acid co-treated with the compound co-treated with 4-(5-benzo(1,3)dioxol-5-yl-4-pyridin-2-yl-1H-imidazol-2-yl)benzamide] results in increased expression of DSC2 mRNA (PMID 27188386)
- [NOG protein co-treated with Vorinostat co-treated with the compound co-treated with 4-(5-benzo(1,3)dioxol-5-yl-4-pyridin-2-yl-1H-imidazol-2-yl)benzamide] results in increased expression of DSC2 mRNA (PMID 27188386)
- [NOG protein co-treated with mercuric bromide co-treated with the compound co-treated with 4-(5-benzo(1,3)dioxol-5-yl-4-pyridin-2-yl-1H-imidazol-2-yl)benzamide] results in increased expression of DSC3 mRNA (PMID 27188386)
- [NOG protein co-treated with Valproic Acid co-treated with the compound co-treated with 4-(5-benzo(1,3)dioxol-5-yl-4-pyridin-2-yl-1H-imidazol-2-yl)benzamide] results in increased expression of DSC3 mRNA (PMID 27188386)
- [NOG protein co-treated with Phenylmercuric Acetate co-treated with the compound co-treated with 4-(5-benzo(1,3)dioxol-5-yl-4-pyridin-2-yl-1H-imidazol-2-yl)benzamide] results in increased expression of DSEL mRNA (PMID 27188386)
- [NOG protein co-treated with Valproic Acid co-treated with the compound co-treated with 4-(5-benzo(1,3)dioxol-5-yl-4-pyridin-2-yl-1H-imidazol-2-yl)benzamide] results in increased expression of DSEL mRNA (PMID 27188386)
- [NOG protein co-treated with Valproic Acid co-treated with the compound co-treated with 4-(5-benzo(1,3)dioxol-5-yl-4-pyridin-2-yl-1H-imidazol-2-yl)benzamide] results in decreased expression of DSG4 mRNA (PMID 27188386)
- [NOG protein co-treated with mercuric bromide co-treated with the compound co-treated with 4-(5-benzo(1,3)dioxol-5-yl-4-pyridin-2-yl-1H-imidazol-2-yl)benzamide] results in increased expression of DSP mRNA (PMID 27188386)
- [NOG protein co-treated with Phenylmercuric Acetate co-treated with the compound co-treated with 4-(5-benzo(1,3)dioxol-5-yl-4-pyridin-2-yl-1H-imidazol-2-yl)benzamide] results in increased expression of DSP mRNA (PMID 27188386)
- [NOG protein co-treated with trichostatin A co-treated with the compound co-treated with 4-(5-benzo(1,3)dioxol-5-yl-4-pyridin-2-yl-1H-imidazol-2-yl)benzamide] results in increased expression of DSP mRNA (PMID 27188386)
- [NOG protein co-treated with Valproic Acid co-treated with the compound co-treated with 4-(5-benzo(1,3)dioxol-5-yl-4-pyridin-2-yl-1H-imidazol-2-yl)benzamide] results in increased expression of DSP mRNA (PMID 27188386)
- [NOG protein co-treated with Panobinostat co-treated with the compound co-treated with 4-(5-benzo(1,3)dioxol-5-yl-4-pyridin-2-yl-1H-imidazol-2-yl)benzamide] results in decreased expression of DST mRNA (PMID 27188386)
- [NOG protein co-treated with Phenylmercuric Acetate co-treated with the compound co-treated with 4-(5-benzo(1,3)dioxol-5-yl-4-pyridin-2-yl-1H-imidazol-2-yl)benzamide] results in increased expression of DST mRNA (PMID 27188386)
- [NOG protein co-treated with trichostatin A co-treated with the compound co-treated with 4-(5-benzo(1,3)dioxol-5-yl-4-pyridin-2-yl-1H-imidazol-2-yl)benzamide] results in decreased expression of DST mRNA (PMID 27188386)
- [NOG protein co-treated with Valproic Acid co-treated with the compound co-treated with 4-(5-benzo(1,3)dioxol-5-yl-4-pyridin-2-yl-1H-imidazol-2-yl)benzamide] results in decreased expression of DST mRNA (PMID 27188386)
- [NOG protein co-treated with Valproic Acid co-treated with the compound co-treated with 4-(5-benzo(1,3)dioxol-5-yl-4-pyridin-2-yl-1H-imidazol-2-yl)benzamide] results in increased expression of DSTN mRNA (PMID 27188386)
- [NOG protein co-treated with mercuric bromide co-treated with the compound co-treated with 4-(5-benzo(1,3)dioxol-5-yl-4-pyridin-2-yl-1H-imidazol-2-yl)benzamide] results in decreased expression of DSTYK mRNA (PMID 27188386)
- [NOG protein co-treated with Phenylmercuric Acetate co-treated with the compound co-treated with 4-(5-benzo(1,3)dioxol-5-yl-4-pyridin-2-yl-1H-imidazol-2-yl)benzamide] results in decreased expression of DSTYK mRNA (PMID 27188386)
- [NOG protein co-treated with Valproic Acid co-treated with the compound co-treated with 4-(5-benzo(1,3)dioxol-5-yl-4-pyridin-2-yl-1H-imidazol-2-yl)benzamide] results in decreased expression of DSTYK mRNA (PMID 27188386)
- [NOG protein co-treated with trichostatin A co-treated with the compound co-treated with 4-(5-benzo(1,3)dioxol-5-yl-4-pyridin-2-yl-1H-imidazol-2-yl)benzamide] results in increased expression of DTD2 mRNA (PMID 27188386)
- [NOG protein co-treated with Valproic Acid co-treated with the compound co-treated with 4-(5-benzo(1,3)dioxol-5-yl-4-pyridin-2-yl-1H-imidazol-2-yl)benzamide] results in increased expression of DTD2 mRNA (PMID 27188386)
- [NOG protein co-treated with Vorinostat co-treated with the compound co-treated with 4-(5-benzo(1,3)dioxol-5-yl-4-pyridin-2-yl-1H-imidazol-2-yl)benzamide] results in increased expression of DTD2 mRNA (PMID 27188386)
- [NOG protein co-treated with Phenylmercuric Acetate co-treated with the compound co-treated with 4-(5-benzo(1,3)dioxol-5-yl-4-pyridin-2-yl-1H-imidazol-2-yl)benzamide] results in decreased expression of DTL mRNA (PMID 27188386)
- [NOG protein co-treated with mercuric bromide co-treated with the compound co-treated with 4-(5-benzo(1,3)dioxol-5-yl-4-pyridin-2-yl-1H-imidazol-2-yl)benzamide] results in increased expression of DTNA mRNA (PMID 27188386)
- [NOG protein co-treated with Phenylmercuric Acetate co-treated with the compound co-treated with 4-(5-benzo(1,3)dioxol-5-yl-4-pyridin-2-yl-1H-imidazol-2-yl)benzamide] results in increased expression of DTNA mRNA (PMID 27188386)
- [NOG protein co-treated with Valproic Acid co-treated with the compound co-treated with 4-(5-benzo(1,3)dioxol-5-yl-4-pyridin-2-yl-1H-imidazol-2-yl)benzamide] results in increased expression of DTNA mRNA (PMID 27188386)
- [NOG protein co-treated with trichostatin A co-treated with the compound co-treated with 4-(5-benzo(1,3)dioxol-5-yl-4-pyridin-2-yl-1H-imidazol-2-yl)benzamide] results in decreased expression of DTNBP1 mRNA (PMID 27188386)
- [NOG protein co-treated with Phenylmercuric Acetate co-treated with the compound co-treated with 4-(5-benzo(1,3)dioxol-5-yl-4-pyridin-2-yl-1H-imidazol-2-yl)benzamide] results in increased expression of DTWD1 mRNA (PMID 27188386)
- [NOG protein co-treated with Phenylmercuric Acetate co-treated with the compound co-treated with 4-(5-benzo(1,3)dioxol-5-yl-4-pyridin-2-yl-1H-imidazol-2-yl)benzamide] results in decreased expression of DTX1 mRNA (PMID 27188386)
- [NOG protein co-treated with Valproic Acid co-treated with the compound co-treated with 4-(5-benzo(1,3)dioxol-5-yl-4-pyridin-2-yl-1H-imidazol-2-yl)benzamide] results in decreased expression of DTX3 mRNA (PMID 27188386)
- [NOG protein co-treated with Valproic Acid co-treated with the compound co-treated with 4-(5-benzo(1,3)dioxol-5-yl-4-pyridin-2-yl-1H-imidazol-2-yl)benzamide] results in decreased expression of DTYMK mRNA (PMID 27188386)
- [NOG protein co-treated with mercuric bromide co-treated with the compound co-treated with 4-(5-benzo(1,3)dioxol-5-yl-4-pyridin-2-yl-1H-imidazol-2-yl)benzamide] results in increased expression of DUBR mRNA (PMID 27188386)
- [NOG protein co-treated with methylmercuric chloride co-treated with the compound co-treated with 4-(5-benzo(1,3)dioxol-5-yl-4-pyridin-2-yl-1H-imidazol-2-yl)benzamide] results in increased expression of DUBR mRNA (PMID 27188386)
- [NOG protein co-treated with Phenylmercuric Acetate co-treated with the compound co-treated with 4-(5-benzo(1,3)dioxol-5-yl-4-pyridin-2-yl-1H-imidazol-2-yl)benzamide] results in increased expression of DUBR mRNA (PMID 27188386)
- [NOG protein co-treated with Valproic Acid co-treated with the compound co-treated with 4-(5-benzo(1,3)dioxol-5-yl-4-pyridin-2-yl-1H-imidazol-2-yl)benzamide] results in increased expression of DUBR mRNA (PMID 27188386)
- [NOG protein co-treated with Phenylmercuric Acetate co-treated with the compound co-treated with 4-(5-benzo(1,3)dioxol-5-yl-4-pyridin-2-yl-1H-imidazol-2-yl)benzamide] results in increased expression of DUOX2 mRNA (PMID 27188386)
- [NOG protein co-treated with mercuric bromide co-treated with the compound co-treated with 4-(5-benzo(1,3)dioxol-5-yl-4-pyridin-2-yl-1H-imidazol-2-yl)benzamide] results in increased expression of DUSP1 mRNA (PMID 27188386)
- [NOG protein co-treated with p-Chloromercuribenzoic Acid co-treated with the compound co-treated with 4-(5-benzo(1,3)dioxol-5-yl-4-pyridin-2-yl-1H-imidazol-2-yl)benzamide] results in increased expression of DUSP1 mRNA (PMID 27188386)
- [NOG protein co-treated with Phenylmercuric Acetate co-treated with the compound co-treated with 4-(5-benzo(1,3)dioxol-5-yl-4-pyridin-2-yl-1H-imidazol-2-yl)benzamide] results in increased expression of DUSP1 mRNA (PMID 27188386)
- [NOG protein co-treated with entinostat co-treated with the compound co-treated with 4-(5-benzo(1,3)dioxol-5-yl-4-pyridin-2-yl-1H-imidazol-2-yl)benzamide] results in increased expression of DUSP10 mRNA (PMID 27188386)
- [NOG protein co-treated with mercuric bromide co-treated with the compound co-treated with 4-(5-benzo(1,3)dioxol-5-yl-4-pyridin-2-yl-1H-imidazol-2-yl)benzamide] results in increased expression of DUSP10 mRNA (PMID 27188386)
- [NOG protein co-treated with Panobinostat co-treated with the compound co-treated with 4-(5-benzo(1,3)dioxol-5-yl-4-pyridin-2-yl-1H-imidazol-2-yl)benzamide] results in increased expression of DUSP10 mRNA (PMID 27188386)
- [NOG protein co-treated with p-Chloromercuribenzoic Acid co-treated with the compound co-treated with 4-(5-benzo(1,3)dioxol-5-yl-4-pyridin-2-yl-1H-imidazol-2-yl)benzamide] results in increased expression of DUSP10 mRNA (PMID 27188386)
- [NOG protein co-treated with Phenylmercuric Acetate co-treated with the compound co-treated with 4-(5-benzo(1,3)dioxol-5-yl-4-pyridin-2-yl-1H-imidazol-2-yl)benzamide] results in increased expression of DUSP10 mRNA (PMID 27188386)
- [NOG protein co-treated with mercuric bromide co-treated with the compound co-treated with 4-(5-benzo(1,3)dioxol-5-yl-4-pyridin-2-yl-1H-imidazol-2-yl)benzamide] results in increased expression of DUSP14 mRNA (PMID 27188386)
- [NOG protein co-treated with p-Chloromercuribenzoic Acid co-treated with the compound co-treated with 4-(5-benzo(1,3)dioxol-5-yl-4-pyridin-2-yl-1H-imidazol-2-yl)benzamide] results in increased expression of DUSP14 mRNA (PMID 27188386)
- [NOG protein co-treated with Phenylmercuric Acetate co-treated with the compound co-treated with 4-(5-benzo(1,3)dioxol-5-yl-4-pyridin-2-yl-1H-imidazol-2-yl)benzamide] results in increased expression of DUSP14 mRNA (PMID 27188386)
- [NOG protein co-treated with mercuric bromide co-treated with the compound co-treated with 4-(5-benzo(1,3)dioxol-5-yl-4-pyridin-2-yl-1H-imidazol-2-yl)benzamide] results in increased expression of DUSP2 mRNA (PMID 27188386)
- [NOG protein co-treated with Valproic Acid co-treated with the compound co-treated with 4-(5-benzo(1,3)dioxol-5-yl-4-pyridin-2-yl-1H-imidazol-2-yl)benzamide] results in increased expression of DUSP23 mRNA (PMID 27188386)
- [NOG protein co-treated with Valproic Acid co-treated with the compound co-treated with 4-(5-benzo(1,3)dioxol-5-yl-4-pyridin-2-yl-1H-imidazol-2-yl)benzamide] results in increased expression of DUSP26 mRNA (PMID 27188386)
- [NOG protein co-treated with Valproic Acid co-treated with the compound co-treated with 4-(5-benzo(1,3)dioxol-5-yl-4-pyridin-2-yl-1H-imidazol-2-yl)benzamide] results in decreased expression of DUSP28 mRNA (PMID 27188386)
- [NOG protein co-treated with Phenylmercuric Acetate co-treated with the compound co-treated with 4-(5-benzo(1,3)dioxol-5-yl-4-pyridin-2-yl-1H-imidazol-2-yl)benzamide] results in increased expression of DUSP3 mRNA (PMID 27188386)
- [NOG protein co-treated with Panobinostat co-treated with the compound co-treated with 4-(5-benzo(1,3)dioxol-5-yl-4-pyridin-2-yl-1H-imidazol-2-yl)benzamide] results in decreased expression of DUSP4 mRNA (PMID 27188386)
- [NOG protein co-treated with trichostatin A co-treated with the compound co-treated with 4-(5-benzo(1,3)dioxol-5-yl-4-pyridin-2-yl-1H-imidazol-2-yl)benzamide] results in decreased expression of DUSP4 mRNA (PMID 27188386)
- [NOG protein co-treated with Valproic Acid co-treated with the compound co-treated with 4-(5-benzo(1,3)dioxol-5-yl-4-pyridin-2-yl-1H-imidazol-2-yl)benzamide] results in decreased expression of DUSP4 mRNA (PMID 27188386)
- [NOG protein co-treated with entinostat co-treated with the compound co-treated with 4-(5-benzo(1,3)dioxol-5-yl-4-pyridin-2-yl-1H-imidazol-2-yl)benzamide] results in increased expression of DUSP5 mRNA (PMID 27188386)
- [NOG protein co-treated with mercuric bromide co-treated with the compound co-treated with 4-(5-benzo(1,3)dioxol-5-yl-4-pyridin-2-yl-1H-imidazol-2-yl)benzamide] results in increased expression of DUSP5 mRNA (PMID 27188386)
- [NOG protein co-treated with Panobinostat co-treated with the compound co-treated with 4-(5-benzo(1,3)dioxol-5-yl-4-pyridin-2-yl-1H-imidazol-2-yl)benzamide] results in increased expression of DUSP5 mRNA (PMID 27188386)
- [NOG protein co-treated with p-Chloromercuribenzoic Acid co-treated with the compound co-treated with 4-(5-benzo(1,3)dioxol-5-yl-4-pyridin-2-yl-1H-imidazol-2-yl)benzamide] results in increased expression of DUSP5 mRNA (PMID 27188386)
- [NOG protein co-treated with Phenylmercuric Acetate co-treated with the compound co-treated with 4-(5-benzo(1,3)dioxol-5-yl-4-pyridin-2-yl-1H-imidazol-2-yl)benzamide] results in increased expression of DUSP5 mRNA (PMID 27188386)
- [NOG protein co-treated with trichostatin A co-treated with the compound co-treated with 4-(5-benzo(1,3)dioxol-5-yl-4-pyridin-2-yl-1H-imidazol-2-yl)benzamide] results in increased expression of DUSP5 mRNA (PMID 27188386)
- [NOG protein co-treated with Valproic Acid co-treated with the compound co-treated with 4-(5-benzo(1,3)dioxol-5-yl-4-pyridin-2-yl-1H-imidazol-2-yl)benzamide] results in increased expression of DUSP5 mRNA (PMID 27188386)
- [NOG protein co-treated with Valproic Acid co-treated with the compound co-treated with 4-(5-benzo(1,3)dioxol-5-yl-4-pyridin-2-yl-1H-imidazol-2-yl)benzamide] results in increased expression of DUSP5P1 mRNA (PMID 27188386)
- [NOG protein co-treated with Phenylmercuric Acetate co-treated with the compound co-treated with 4-(5-benzo(1,3)dioxol-5-yl-4-pyridin-2-yl-1H-imidazol-2-yl)benzamide] results in increased expression of DUSP6 mRNA (PMID 27188386)
- [NOG protein co-treated with mercuric bromide co-treated with the compound co-treated with 4-(5-benzo(1,3)dioxol-5-yl-4-pyridin-2-yl-1H-imidazol-2-yl)benzamide] results in increased expression of DUSP8 mRNA (PMID 27188386)
- [NOG protein co-treated with p-Chloromercuribenzoic Acid co-treated with the compound co-treated with 4-(5-benzo(1,3)dioxol-5-yl-4-pyridin-2-yl-1H-imidazol-2-yl)benzamide] results in increased expression of DUSP8 mRNA (PMID 27188386)
- [NOG protein co-treated with Phenylmercuric Acetate co-treated with the compound co-treated with 4-(5-benzo(1,3)dioxol-5-yl-4-pyridin-2-yl-1H-imidazol-2-yl)benzamide] results in increased expression of DUSP8 mRNA (PMID 27188386)
- [NOG protein co-treated with Valproic Acid co-treated with the compound co-treated with 4-(5-benzo(1,3)dioxol-5-yl-4-pyridin-2-yl-1H-imidazol-2-yl)benzamide] results in increased expression of DUT mRNA (PMID 27188386)
- [NOG protein co-treated with Phenylmercuric Acetate co-treated with the compound co-treated with 4-(5-benzo(1,3)dioxol-5-yl-4-pyridin-2-yl-1H-imidazol-2-yl)benzamide] results in decreased expression of DYDC2 mRNA (PMID 27188386)
- [NOG protein co-treated with Phenylmercuric Acetate co-treated with the compound co-treated with 4-(5-benzo(1,3)dioxol-5-yl-4-pyridin-2-yl-1H-imidazol-2-yl)benzamide] results in increased expression of DYNC1H1 mRNA (PMID 27188386)
- [NOG protein co-treated with Panobinostat co-treated with the compound co-treated with 4-(5-benzo(1,3)dioxol-5-yl-4-pyridin-2-yl-1H-imidazol-2-yl)benzamide] results in increased expression of DYNC1I1 mRNA (PMID 27188386)
- [NOG protein co-treated with trichostatin A co-treated with the compound co-treated with 4-(5-benzo(1,3)dioxol-5-yl-4-pyridin-2-yl-1H-imidazol-2-yl)benzamide] results in increased expression of DYNC1I1 mRNA (PMID 27188386)
- [NOG protein co-treated with Valproic Acid co-treated with the compound co-treated with 4-(5-benzo(1,3)dioxol-5-yl-4-pyridin-2-yl-1H-imidazol-2-yl)benzamide] results in increased expression of DYNC1I1 mRNA (PMID 27188386)
- [NOG protein co-treated with trichostatin A co-treated with the compound co-treated with 4-(5-benzo(1,3)dioxol-5-yl-4-pyridin-2-yl-1H-imidazol-2-yl)benzamide] results in decreased expression of DYNC1LI1 mRNA (PMID 27188386)
- [NOG protein co-treated with Valproic Acid co-treated with the compound co-treated with 4-(5-benzo(1,3)dioxol-5-yl-4-pyridin-2-yl-1H-imidazol-2-yl)benzamide] results in decreased expression of DYNC1LI1 mRNA (PMID 27188386)
- [NOG protein co-treated with Valproic Acid co-treated with the compound co-treated with 4-(5-benzo(1,3)dioxol-5-yl-4-pyridin-2-yl-1H-imidazol-2-yl)benzamide] results in decreased expression of DYNLT2 mRNA (PMID 27188386)
- [NOG protein co-treated with Phenylmercuric Acetate co-treated with the compound co-treated with 4-(5-benzo(1,3)dioxol-5-yl-4-pyridin-2-yl-1H-imidazol-2-yl)benzamide] results in increased expression of DYNLT3 mRNA (PMID 27188386)
- [NOG protein co-treated with Panobinostat co-treated with the compound co-treated with 4-(5-benzo(1,3)dioxol-5-yl-4-pyridin-2-yl-1H-imidazol-2-yl)benzamide] results in decreased expression of E2F2 mRNA (PMID 27188386)
- [NOG protein co-treated with Phenylmercuric Acetate co-treated with the compound co-treated with 4-(5-benzo(1,3)dioxol-5-yl-4-pyridin-2-yl-1H-imidazol-2-yl)benzamide] results in decreased expression of E2F2 mRNA (PMID 27188386)
- [NOG protein co-treated with Valproic Acid co-treated with the compound co-treated with 4-(5-benzo(1,3)dioxol-5-yl-4-pyridin-2-yl-1H-imidazol-2-yl)benzamide] results in increased expression of E2F8 mRNA (PMID 27188386)
- [NOG protein co-treated with belinostat co-treated with the compound co-treated with 4-(5-benzo(1,3)dioxol-5-yl-4-pyridin-2-yl-1H-imidazol-2-yl)benzamide] results in increased expression of EAF2 mRNA (PMID 27188386)
- [NOG protein co-treated with entinostat co-treated with the compound co-treated with 4-(5-benzo(1,3)dioxol-5-yl-4-pyridin-2-yl-1H-imidazol-2-yl)benzamide] results in increased expression of EAF2 mRNA (PMID 27188386)
- [NOG protein co-treated with mercuric bromide co-treated with the compound co-treated with 4-(5-benzo(1,3)dioxol-5-yl-4-pyridin-2-yl-1H-imidazol-2-yl)benzamide] results in increased expression of EAF2 mRNA (PMID 27188386)

Compound: dorsomorphin (MeSH C516138)
